OR4P4 (Homo sapiens): relations recorded in Comparative Toxicogenomics Database

OR4P4 is affected by aflatoxin B1 [PMID 27153756]; benzo[a]pyrene [PMID 27901495]; bisphenol A [PMID 25181051, 29275510].